Reaction: H(+) (MNXM1) [side 1] + ADP (MNXM40333) [side 1] + lividomycin A (MNXM723111) [side 2] + phosphate (MNXM9) [side 1] = ATP (MNXM3) [side 1] + lividomycin A (MNXM723111) [side 1] + H2O (WATER) [side 1]
Mass and charge balanced. Transport between compartments.

The same reaction in each source database:
- ModelSEED: H2O [inside] + ATP [inside] + Lividomycin A [inside] = ADP [inside] + Phosphate [inside] + H+ [inside] + Lividomycin A [outside]

Names: xenobiotic-transporting ATPase; 3.6.3.44-RXN.ce.metaexp.CPD-14175_CPD-14175; ATP phosphohydrolase (steroid-exporting); ATP phosphohydrolase (xenobiotic-exporting); MDR protein; P-glycoprotein; PDR protein; multidrug-resistance protein; pleiotropic-drug-resistance protein; steroid-transporting ATPase
EC numbers: 3.6.3.44 (Transferred entry: 7.6.2.2)
Source identifiers: ModelSEED rxn18809
MetaNetX MNXR175111
